Regulon: CssR regulon
Species: Oceanobacillus iheyensis HTE831
Database: RegPrecise 3
Biological process: Protein secretion stress response
Effector: CssS, sensor histidine kinase
Regulator family: OmpR
Regulator locus tag: OB0584
Regulog: CssR - Bacillales
Regulator type: Transcription factor
Regulation mode: activator
Size: 3 genes in 2 operons
Method: comparative genomics reconstruction; positions are relative to the first gene's start codon

Regulated operons:
Operon htrB
  Site: ATTACACA-(1)-TTTTTCCA at -88 (score 6.8)
  htrB (OB0583): Serine protease, DegP/HtrA, do-like (EC 3.4.21.-)
Operon cssR-cssS
  Site: TGGAAAAA-(1)-TGTGTAAT at -91 (score 0.3)
  cssR (OB0584): Two-component response regulator of protein secretion stress, OmpR family
  cssS (OB0585): Two-component sensor histidine kinase
